Organism: Homo sapiens
Location: Nucleus; Chromosome
General function: Involved in DNA binding
Specific function: Core component of nucleosome. Nucleosomes wrap and compact DNA into chromatin, limiting DNA accessibility to the cellular machineries which require DNA as a template. Histones thereby play a central role in transcription regulation, DNA repair, DNA replication and chromosomal stability. DNA accessibility is regulated via a complex set of post-translational modifications of histones, also called histone code, and nucleosome remodeling
Domains: Histone (PF00125)

Associated metabolites:
Calcium

Gene Ontology:
Component: membrane-bounded organelle; protein-dna complex; nucleosome; nucleus; intracellular membrane-bounded organelle; organelle; macromolecular complex
Function: binding; nucleic acid binding; dna binding
Process: chromatin organization; chromosome organization; organelle organization; nucleosome assembly; cellular component organization at cellular level; nucleosome organization; cellular process

References:
PMID 14574404, PMID 15489334, PMID 19203578, PMID 15010469, PMID 18001824, PMID 18001825, PMID 19203579, PMID 12408966, PMID 15078818, PMID 15386022, PMID 15823041, PMID 16359901, PMID 16702407

Protein: Histone H2A type 1-A (gene HIST1H2AA, UniProt Q96QV6, HMDBP07726, locus 6p22.2); also called Histone H2A/r